Bmi1: innate immunity interactions
Curated in InnateDB. Organism: Mus musculus.

Bmi1 interacts with Dnmt3b (physical association). anti bait coimmunoprecipitation, PMID 17726103; affinity chromatography technology, PMID 17726103
Bmi1 interacts with Slc11a1 (physical association). affinity chromatography technology, PMID 17726103; anti bait coimmunoprecipitation, epithelial cell, teratocarcinoma cell line, PMID 17726103
Complex of 291 interactors (physical association; G3bp1 rna, Mug1 rna, Sepsecs rna, Kif24 rna, Rtn3 rna, Tmem210 rna, Bpifb5 rna, Bcas1 rna, Mamld1 rna, 4933411K16Rik rna, Mfge8 rna, Tead3 rna, Cope rna, P4htm rna, Dnttip1 rna, Rab11fip2 rna, Dnajc10 rna, Src rna, Fbxo28 rna, Fstl4 rna, Mrpl15 rna, Zc3h10 rna, Mob3b rna, Mt4 rna, Bdkrb1 rna, Hmox1 rna, 6030452D12Rik rna, Ubr3 rna, Ikbke rna, Ctnna1 rna, Dcaf7 rna, Kndc1 rna, Camk1g rna, Dcaf5 rna, Hira rna, Ranbp2 rna, Kpnb1 rna, Mink1 rna, BC025446 rna, 1700019G17Rik rna, Ddx17 rna, Taar9 rna, Pgf rna, Mapk8ip2 rna, Rps2 rna, Slc25a4 rna, Chid1 rna, Slc25a1 rna, Pycrl rna, Tmprss3 rna, Gm6460 rna, Draxin rna, Tnxb rna, Fus rna, Rangap1 rna, Stk17b rna, Gtpbp6 rna, Fgfr4 rna, Miox rna, 2310061C15Rik rna, Tnrc6c rna, Nlrc5 rna, Epn1 rna, Dlst rna, Neu1 rna, Asb13 rna, Rere rna, Luc7l2 rna, Srsf1 rna, Ccnc rna, Ebf4 rna, Chd4 rna, Mknk2 rna, Hadh rna, Scarf2 rna, 2310036O22Rik rna, Acsf2 rna, Cxcr4 rna, Ddi2 rna, Mtch2 rna, Zfp692 rna, Ifngr2 rna, March6 rna, Rundc3a rna, Snhg3 rna, Kpna2 rna, Sox15 rna, BC005537 rna, Hdac10 rna, Pcsk7 rna, Npm3 rna, Pfkl rna, Gabarap rna, Serpina10 rna, Ddx51 rna, Sdk2 rna, Csnk1g2 rna, Pi4ka rna, Rnf115 rna, Sumo3 rna, Gnpat rna, Masp2 rna, Tbrg4 rna, Vamp2 rna, Sdf2l1 rna, Alg9 rna, Cth rna, Parvg rna, Tssk5 rna, Sh3rf1 rna, Zranb2 rna, Sec24c rna, Recql5 rna, Psmd6 rna, Parl rna, Rsl24d1 rna, Rnf5 rna, Mdn1 rna, Rab4b rna, Rexo1 rna, Thumpd3 rna, Atp13a2 rna, Pou2af1 rna, Timm23 rna, Chd3 rna, Tmbim6 rna, Ifrd2 rna, Srsf5 rna, Gnas rna, Smg5 rna, Hnrnpab rna, Mal rna, Pex19 rna, Srpr rna, Rnf4 rna, Olfr1163 rna, Traf2 rna, Bap1 rna, Aspa rna, Shisa5 rna, Acaca rna, Ddx50 rna, Olfr684 rna, Rbx1 rna, Coq6 rna, Dtnb rna, Eif4g1 rna, Morc2a rna, Opn5 rna, Anapc2 rna, Lrrc33 rna, Rabggtb rna, Pdia6 rna, Tcf3 rna, Glt8d1 rna, Wdr61 rna, Inhbb rna, Adnp2 rna, Ilf3 rna, Ubp1 rna, Ranbp3 rna, R3hdm1 rna, Mcm7 rna, Xrn2 rna, Hiat1 rna, Mcm4 rna, Pa2g4 rna, P2rx4 rna, Dand5 rna, Slc29a1 rna, Elovl1 rna, Ccna2 rna, Rbm38 rna, Dtymk rna, Appbp2 rna, ORF61 rna, Mef2d rna, Mkrn1 rna, Tkt rna, Ddx49 rna, Dgkz rna, Amy1 rna, Nat10 rna, Ankzf1 rna, Cabin1 rna, Ptp4a2 rna, Lactb2 rna, Pml rna, Imp3 rna, Polr2d rna, Bst2 rna, Emd rna, 2010204K13Rik rna, D4Wsu53e rna, Lrrc71 rna, Rcl1 rna, Arhgap23 rna, Ahcy rna, Bhlhe40 rna, Cyb5r1 rna, Bag3 rna, Ivns1abp rna, Lphn1 rna, Ak2 rna, Spcs3 rna, Tug1 rna, Nedd8 rna, B4galt1 rna, Pitpnm2 rna, 2410001C21Rik rna, Actc1 rna, Rasal1 rna, Rnf123 rna, TDPOZ1 rna, 1300001I01Rik rna, Xrcc6bp1 rna, Rer1 rna, Cyb5b rna, Pcnp rna, Stmn1 rna, Nup62 rna, Gna11 rna, Ncapd2 rna, Dpp7 rna, Vipas39 rna, Arfgap1 rna, Cd72 rna, Mll2 rna, Klhdc2 rna, Mll3 rna, Rmnd1 rna, 2810008D09Rik rna, Wdr77 rna, Slc35c2 rna, Tlk2 rna, Pdcd6 rna, Irf3 rna, Rgl2 rna, Rrnad1 rna, Clk1 rna, BC005624 rna, Zcchc17 rna, Fermt3 rna, Dync1li1 rna, Ing4 rna, Ace rna, Mettl22 rna, Tef rna, Dnaja3 rna, Pafah1b3 rna, Pdcd11 rna, Atp2a1 rna, Sall1 rna, Ctsa rna, Atg4d rna, Rbm6 rna, Slc25a12 rna, Psmb7 rna, Dctn2 rna, Ino80 rna, Chtop rna, Fbxl3 rna, Bmi1 rna, Csnk1d rna, Arl1 rna, Clcn4-2 rna, Tuba3a rna, Oxct1 rna, Trim25 rna, Tbc1d23 rna, Pnp rna, Mbtd1 rna, Trim11 rna, Akt3 rna, Kif1c rna, Prpsap1 rna, Smap2 rna, Larp1 rna, Olfr456 rna, Supt4h1 rna, Spata2 rna, Uhrf1bp1l rna, Sae1 rna). rna immunoprecipitation, B cell, spleen, PMID 23553835